MNXR136678: L-Threonine phosphate transport in via proton symport

Reaction: PMF (MNXM01) [side 1] + O-phospho-L-threonine (MNXM1492) [side 1] = PMF (MNXM01) [side 2] + O-phospho-L-threonine (MNXM1492) [side 2]
Mass and charge balanced. Transport between compartments.
Compounds:
- PMF (MNXM01; mnx:PMF), H, charge 1, SMILES [H+]
- O-phospho-L-threonine (MNXM1492; chebi:58675), C4H8NO6P, charge -2, SMILES C[C@@H](OP(=O)([O-])[O-])[C@H]([NH3+])C(=O)[O-]

The same reaction in each source database:
- ModelSEED rxn11407 (L-Threonine phosphate transport in via proton symport): H+ [outside] + L-Threonine phosphate [outside] = H+ [inside] + L-Threonine phosphate [inside]
